Regulon: sucA regulon
Organism: Burkholderia pseudomallei K96243
Source: RegPrecise 3
Regulator type: RNA regulatory element
Size: 3 genes in 1 operons
Method: comparative genomics reconstruction; positions are relative to the first gene's start codon
Biological process: Tricarboxylic acid cycle
Regulator family: RF01070
Regulog: sucA - Burkholderia

Regulated operons:
- sucA-sucB-lpdA. Element: CGCGCAATCCGCTAA... at -88 (score 80.2). Genes: sucA (BPSL1909): 2-oxoglutarate dehydrogenase E1 component (EC 1.2.4.2); sucB (BPSL1908): Dihydrolipoamide succinyltransferase component (E2) of 2-oxoglutarate dehydrogenase complex (EC 2.3.1.61); lpdA (BPSL1907): Dihydrolipoamide dehydrogenase of 2-oxoglutarate dehydrogenase (EC 1.8.1.4).
